MEK (cpd01834) in ModelSEED biochemistry

formula C4H8O, charge 0, mass 72.0; SMILES CCC(C)=O; InChIKey ZWEHNKRNPOVVGH-UHFFFAOYSA-N

Synonyms: 2-Butanon; 2-Butanone; 2-butanone; 3-butanone; Aethylmethylketon; Butan-2-one; C2H5COCH3; Ethyl methyl ketone

KEGG C02845; MetaCyc MEK; ChEBI 28398

Formed in:
- H+ [outside] + MEK [outside] <=> H+ [inside] + MEK [inside] (rxn12525)
- NADPH + H+ + 1-buten-3-one => NADP + MEK (rxn22752, EC 1.3.1.-)
- 2-Hydroxy-2-methylbutyronitriles <=> HCN + MEK (rxn28490, EC 4.1.2.37)
- NAD + 1-methyl-1-propanol <=> NADH + H+ + MEK (rxn55715)
Consumed in:
- HCN + MEK => (2R)-2-Hydroxy-2-methylbutanenitrile (rxn16199, EC 4.1.2.46)
- NADH + O2 + H+ + MEK => H2O + NAD + Ethyl acetate (rxn42740, EC 1.14.13.M32)
- NADH + O2 + H+ + MEK => H2O + NAD + 1-hydroxybutanone (rxn45598, EC 1.14.13.M31)
- 2 H2O + ATP + CO2 + MEK <=> 2 Phosphate + AMP + 3 H+ + 3-Oxopentanoate (rxn48101)
- 3 H2O + 2 ATP + H2CO3 + MEK => 4 Phosphate + 2 AMP + 4 H+ + 3-Oxopentanoate (rxn55831)